Prss33 (MGI:MGI:2661234)
GO-CAM causal activity model. Organism: Mus musculus.

Annotated activities:
- Prss33 acts causally upstream of or within proteolysis [curator inference: PMID 14583634]
- Prss33 has serine-type peptidase activity [direct assay: PMID 14583634]
Other statements:
- Prss33 (located in extracellular region) [direct assay: PMID 14583634]